Reaction: (R)-carnitine + Rtotalcoa c = CoA + Rtotalcrn c
Not balanced or not checked.
Compounds:
- (R)-carnitine (MNXM1105737; chebi:16347), C7H15NO3, charge 0, SMILES C[N+](C)(C)C[C@H](O)CC(=O)[O-]
- Rtotalcoa c (MNXM4801; biggM:Rtotalcoa), C22H31N7O17P3S*, charge -4, SMILES [*]C(=O)SCCNC(=O)CCNC(=O)[C@H](O)C(C)(C)COP(=O)([O-])OP(=O)([O-])OC[C@H]1O[C@@H](N2C=NC3=C2N=CN=C3N)[C@H](O)[C@@H]1OP(=O)([O-])[O-]
- CoA (MNXM727276; chebi:57287), C21H32N7O16P3S, charge -4, SMILES CC(C)(COP(=O)([O-])OP(=O)([O-])OC[C@H]1O[C@@H](N2C=NC3=C2N=CN=C3N)[C@H](O)[C@@H]1OP(=O)([O-])[O-])[C@@H](O)C(=O)NCCC(=O)NCCS
- Rtotalcrn c (MNXM727534; biggM:Rtotalcrn), C8H14NO4*, charge 0, SMILES [*]C(=O)O[C@H](CC(=O)[O-])C[N+](C)(C)C

The same reaction in each source database:
- BiGG: Coenzyme A + Rtotalcrn c = L-Carnitine + Rtotalcoa c
- BiGG: L-Carnitine + Rtotalcoa c = Coenzyme A + Rtotalcrn c

Names: Carnitine fatty-acyl transferase; R group transport into the mitochondria

Source identifiers: BiGG RTOTALCRNCPT1, BiGG RTOTALCRNCPT2
MetaNetX MNXR151742
